Pathway figure: lncRNAs regulate epithelial-mesenchymal transition, epigenetic reprogramming, and cell cycle control in breast cancer
Paper: Non-coding RNA-mediated mechanisms underlying tamoxifen resistance in breast cancer. Mohammed Khaleel Jameel, et al. Discov Oncol. 2026 Dec;17(NA). PMC13199521, F4
Automatic matches of the figure's words to Homo sapiens gene names (unchecked): DSCAM-AS1, SNHG6, H19, ZEB1, ZEB2, SOX2, EZH2, EPS8, HOXA1, HOTAIRM1, NAT1, E2F1, PURA, LINP1, MAFG-AS1, CYTOR, SBF2-AS1, SRF, YBX1, CDK2

Caption: lncRNAs regulate epithelial-mesenchymal transition, epigenetic reprogramming, and cell cycle control in breast cancer. This diagram depicts the complex modes of action of lncRNAs in breast cancer development. With regard to the epithelial-mesenchymal transition (EMT) pathway, lncRNAs such as ROR, SNHG6, DSCAM-AS1, LINC00894-002, and H19 drive EMT by inhibiting inhibitory tumor-suppressive miRNAs and activating downstream effects through ZEB1/2, Sox2/Oct4, EZH2, EPS8, and TGF-β2 to elicit tumor invasion, intravasation, extravasation, and ultimately colonization at distal sites in metastasis. In terms of epigenetic reprogramming, lncRNAs such as HOTAIRM1, H19, and AGPG are able to regulate DNA and histone methylation to modify chromatin remodeling and subsequently gene expression (HOXA1, EZH2, Beclin1) and transcription factor activity. In relation to the cell cycle and proliferation, lncRNA’s such as CYTOR, MAFG-AS1, LINP1 and SBF2-AS1, are able to modulate critical cell cycle regulators (SRF, CDK2, ER, YBX1) and PI3K/AKT signaling to drive cell cycle progression and proliferation amid tamoxifen selection pressure. These processes highlight the overarching nature of lncRNAs in the regulation of tumor aggressiveness and fidelity of therapy resistance. Illustration created with BioRender
